MNXR164596: Delta(24)-sterol reductase

Reaction: 4alpha-methylzymosterol (MNXM1104216) + H(+) (MNXM1) + NADPH (MNXM738702) = NADP(+) (MNXM5) + 4alpha-methyl-5alpha-cholest-8-en-3beta-ol (MNXM736087)
Mass and charge balanced.
Compounds:
- 4alpha-methylzymosterol (MNXM1104216; chebi:1949), C28H46O, charge 0, SMILES CC(C)=CCC[C@@H](C)[C@H]1CC[C@H]2C3=C(CC[C@]12C)[C@@]1(C)CC[C@H](O)[C@@H](C)[C@@H]1CC3
- H(+) (MNXM1; mnx:PROTON), H, charge 1, SMILES [H+]
- NADPH (MNXM738702; chebi:57783), C21H26N7O17P3, charge -4, SMILES NC(=O)C1=CN([C@@H]2O[C@H](COP(=O)([O-])OP(=O)([O-])OC[C@H]3O[C@@H](N4C=NC5=C4N=CN=C5N)[C@H](OP(=O)([O-])[O-])[C@@H]3O)[C@@H](O)[C@H]2O)C=CC1
- NADP(+) (MNXM5; chebi:58349), C21H25N7O17P3, charge -3, SMILES NC(=O)C1=CC=C[N+]([C@@H]2O[C@H](COP(=O)([O-])OP(=O)([O-])OC[C@H]3O[C@@H](N4C=NC5=C4N=CN=C5N)[C@H](OP(=O)([O-])[O-])[C@@H]3O)[C@@H](O)[C@H]2O)=C1
- 4alpha-methyl-5alpha-cholest-8-en-3beta-ol (MNXM736087; chebi:87051), C28H48O, charge 0, SMILES CC(C)CCC[C@@H](C)[C@H]1CC[C@H]2C3=C(CC[C@]12C)[C@@]1(C)CC[C@H](O)[C@@H](C)[C@@H]1CC3
EC numbers: 1.3.1.72 (Delta(24)-sterol reductase)

The same reaction in each source database:
- MetaCyc RXN-20117: 4alpha-methyl-5alpha-cholesta-8-en-3-ol + NADP+ <= 4alpha-methyl-zymosterol + NADPH + H+
